Long-Chain-Esters (cpd27423) in ModelSEED biochemistry

formula C2H2O2R2, charge 0; SMILES *COC(*)=O

MetaCyc Long-Chain-Esters

Formed in:
- Fatty-Acyl-CoA + Long-chain-alcohols <=> CoA + Long-Chain-Esters (rxn17481, EC 2.3.1.75)
- ACYL-COA + a-long-chain-alcohol <=> CoA + Long-Chain-Esters (rxn27508, EC 2.3.1.75)